OGT (Homo sapiens): relations recorded in KEGG
These relations were computed from reaction records, so a cited paper may support only one of the underlying steps.

OGT catalyses a step that follows the step catalysed by A4GALT; ABO; ALG13; ALG14; ALG5; B3GALNT1; B3GALT1; B3GALT2; B3GALT4; B3GALT5; B3GALT6; B3GAT2; B3GNT3; B3GNT5; B3GNT6; B4GALNT1; B4GALT1; B4GALT2; B4GALT4; B4GALT5; B4GALT7; B4GAT1; C1GALT1; CHPF2; CHSY1.
OGT catalyses a step that follows the step catalysed by CSGALNACT2; DPAGT1; DPM2; EXT1; EXTL1; EXTL3; GALNT4; GBGT1; GCNT1; GCNT2; GCNT3; GCNT4; MGAT1; MGAT2; MGAT3; MGAT4B; MGAT4C; MGAT5; PIGA; PIGC; PIGH; PIGP; PIGQ; PIGY; XYLT1.
OGT catalyses a step that follows the step catalysed by XYLT2.
OGT catalyses a step that precedes the step catalysed by A4GALT; ABO; ALG13; ALG14; ALG5; B3GALNT1; B3GALT4; B3GALT5; B3GNT3; B3GNT5; B3GNT6; B4GALNT1; B4GAT1; C1GALT1; CHPF2; CHSY1; CSGALNACT2; DPAGT1; DPM2; EXT1; EXTL1; EXTL3; GALNT4; GBGT1; GCNT1.
OGT catalyses a step that precedes the step catalysed by GCNT2; GCNT3; GCNT4; MGAT1; MGAT2; MGAT3; MGAT4B; MGAT4C; MGAT5; PIGA; PIGC; PIGH; PIGP; PIGQ; PIGY; XYLT1; XYLT2.